A mathematical model

Component membrane
  values: V = -83.853 millivolt, R = 8314 joule per kilomole kelvin, T = 310 kelvin, F = 96484.6 coulomb per mole, C = 1 microF per cm2, stim_start = 100 millisecond, stim_end = 1e+11 millisecond, stim_period = 1000 millisecond, stim_duration = 2 millisecond, stim_amplitude = -25.5 microA per cm2
  FonRT = F / (R * T)
  I_stim = {stim_amplitude if time >= stim_start and time <= stim_end and time - stim_start - floor((time - stim_start) / stim_period) * stim_period <= stim_duration; otherwise 0}
  d(V)/dtime = (-1) / C * (I_stim + i_Na + i_si + i_K + i_K1 + i_Kp + i_b)
  potassium_currents = i_K + i_K1 + i_Kp
Component fast_sodium_current
  values: g_Na = 23 milliS per cm2
  E_Na = R * T / F * ln(Nao / Nai)
  i_Na = g_Na * m^3 * h * j * (V - E_Na)
Component fast_sodium_current_m_gate
  values: m = 0.00187018
  alpha_m = 0.32 * (V + 47.13) / (1 - exp((-0.1) * (V + 47.13)))
  beta_m = 0.08 * exp((-V) / 11)
  d(m)/dtime = alpha_m * (1 - m) - beta_m * m
Component fast_sodium_current_h_gate
  values: h = 0.980471
  alpha_h = {0.135 * exp((80 + V) / (-6.8)) if V < -40; otherwise 0}
  beta_h = {3.56 * exp(0.079 * V) + 310000 * exp(0.35 * V) if V < -40; otherwise 1 / (0.13 * (1 + exp((V + 10.66) / (-11.1))))}
  d(h)/dtime = alpha_h * (1 - h) - beta_h * h
Component fast_sodium_current_j_gate
  values: j = 0.987671
  alpha_j = {((-127140) * exp(0.2444 * V) - 3.474e-05 * exp((-0.04391) * V)) * (V + 37.78) / (1 + exp(0.311 * (V + 79.23))) if V < -40; otherwise 0}
  beta_j = {0.1212 * exp((-0.01052) * V) / (1 + exp((-0.1378) * (V + 40.14))) if V < -40; otherwise 0.3 * exp((-2.535e-07) * V) / (1 + exp((-0.1) * (V + 32)))}
  d(j)/dtime = alpha_j * (1 - j) - beta_j * j
Component slow_inward_current
  values: P_si = 0.09 milliS per cm2
  E_si = 7.7 - 13.0287 * ln(Cai / 1)
  i_si = P_si * d * f * (V - E_si)
Component slow_inward_current_d_gate
  values: d = 0.00316354
  alpha_d = 0.095 * exp((-0.01) * (V - 5)) / (1 + exp((-0.072) * (V - 5)))
  beta_d = 0.07 * exp((-0.017) * (V + 44)) / (1 + exp(0.05 * (V + 44)))
  d(d)/dtime = alpha_d * (1 - d) - beta_d * d
Component slow_inward_current_f_gate
  values: f = 0.994279
  alpha_f = 0.012 * exp((-0.008) * (V + 28)) / (1 + exp(0.15 * (V + 28)))
  beta_f = 0.0065 * exp((-0.02) * (V + 30)) / (1 + exp((-0.2) * (V + 30)))
  d(f)/dtime = alpha_f * (1 - f) - beta_f * f
Component time_dependent_potassium_current
  values: g_Kmax = 0.282 milliS per cm2, PR_NaK = 0.01833
  g_K = g_Kmax * sqrt(Ko / 5.4)
  E_K = R * T / F * ln((Ko + PR_NaK * Nao) / (Ki + PR_NaK * Nai))
  i_K = g_K * X * Xi * (V - E_K)
Component time_dependent_potassium_current_X_gate
  values: X = 0.166477
  alpha_X = 0.0005 * exp(0.083 * (V + 50)) / (1 + exp(0.057 * (V + 50)))
  beta_X = 0.0013 * exp((-0.06) * (V + 20)) / (1 + exp((-0.04) * (V + 20)))
  d(X)/dtime = alpha_X * (1 - X) - beta_X * X
Component time_dependent_potassium_current_Xi_gate
  Xi = {2.837 * (exp(0.04 * (V + 77)) - 1) / ((V + 77) * exp(0.04 * (V + 35))) if V > -100; otherwise 1}
Component time_independent_potassium_current
  g_K1 = 0.6047 * sqrt(Ko / 5.4)
  E_K1 = R * T / F * ln(Ko / Ki)
  i_K1 = g_K1 * K1_infinity * (V - E_K1)
Component time_independent_potassium_current_K1_gate
  alpha_K1 = 1.02 / (1 + exp(0.2385 * (V - E_K1 - 59.215)))
  beta_K1 = (0.49124 * exp(0.08032 * (V + 5.476 - E_K1)) + 1 * exp(0.06175 * (V - (E_K1 + 594.31)))) / (1 + exp((-0.5143) * (V - E_K1 + 4.753)))
  K1_infinity = alpha_K1 / (alpha_K1 + beta_K1)
Component plateau_potassium_current
  values: g_Kp = 0.0183 milliS per cm2
  E_Kp = E_K1
  Kp = 1 / (1 + exp((7.488 - V) / 5.98))
  i_Kp = g_Kp * Kp * (V - E_Kp)
Component background_current
  values: E_b = -59.87 millivolt, g_b = 0.03921 milliS per cm2
  i_b = g_b * (V - E_b)
Component ionic_concentrations
  values: Nao = 140 millimolar, Nai = 18 millimolar, Ki = 145 millimolar, Ko = 5.4 millimolar
Component intracellular_calcium_concentration
  values: Cai = 0.0002 millimolar
  d(Cai)/dtime = (-0.0001) / 1 * i_si + 0.07 * (0.0001 - Cai)

This is Luo-Rudy Mammalian Ventricular Model I 1991 (CellML model, repository Chaste/Chaste).

Publication: PMID 1709839

This model has been curated and unit checked and is known to replicate the published results in PCEnv and COR. A PCEnv session is also available for this model.
In 1991, Ching-hsing Luo and Yoram Rudy published a mathematical model of the ventricular cardiac action potential. This original model is the first of the two Luo-Rudy models, and it has subsequently come to be known as the Luo-Rudy I model. It is a significant update of the Beeler-Reuter mammalian ventricular model (1977) (see the figure below), and like the the Beeler-Reuter model, the Luo-Rudy I model uses Hodgkin-Huxley type equations to calculate ionic currents.
The complete original paper reference is cited below:
A Model of the Ventricular Cardiac Action Potential - Depolarisation, Repolarisation and Their Interaction, Ching-hsing Luo and Yoram Rudy, 1991 Circulation Research , 68, 1501-1526. PubMed ID: 1709839
The membrane physically contains the currents, as indicated by the blue arrows in . The currents act independently and are not connected to each other. Four of the channels encapsulate and contain further components which represent activation and inactivation gates. The addition of an encapsulation relationship informs modellers and processing software that the gates are important parts of the current model. It also prevents any other components that aren't also encapsulated by the parent component from connecting to its gates, effectively hiding them from the rest of the model.
The breakdown of the model into components and the definition of encapsulation and containment relationships between them is somewhat arbitrary. When considering how a model should be broken into components, modellers are encouraged to consider which parts of a model might be re-used and how the physiological elements of the system being modelled are naturally bounded. Containment relationships should be used to provide simple rendering information for processing software (ideally, this will correspond to the layout of the physical system), and encapsulation should be used to group sets of components into sub-models.